(Gal)2(Xyl)1(Ser)1 (cpd21607) in ModelSEED biochemistry

KEGG G00156

Formed in:
- UDP-galactose + (Gal)1(Xyl)1(Ser)1 <=> UDP + (Gal)2(Xyl)1(Ser)1 (rxn39536)
Consumed in:
- UDPglucuronate + (Gal)2(Xyl)1(Ser)1 <=> UDP + (Gal)2(GlcA)1(Xyl)1(Ser)1 (rxn39537)